Organism: Homo sapiens
Location: Secreted; extracellular space; extracellular matrix (Probable)
General function: Involved in calcium ion binding
Specific function: May participate in diverse steps of neurogenesis. Binds calcium
Domains: Kazal_2 (PF07648), Thyroglobulin_1 (PF00086), SPARC_Ca_bdg (PF10591)

Associated metabolites:
Calcium

Gene Ontology:
Component: proteinaceous extracellular matrix; extracellular matrix; extracellular region part
Function: cation binding; calcium ion binding; binding; metal ion binding; ion binding
Process: signal transduction; regulation of cellular process; regulation of biological process; biological regulation

References:
PMID 15489334, PMID 17081983, PMID 12975309, PMID 15340161, PMID 9039502, PMID 10386950

Protein: Testican-2 (gene SPOCK2, UniProt Q92563, HMDBP08053, locus 10pter-q25.3); also called SPARC/osteonectin, CWCV, and Kazal-like domains proteoglycan 2